# References for The Pore-forming Maculatin Peptide (Maculatin) Family (TC 1.C.76)

Ambroggio, E.E., F. Separovic, J.H. Bowie, G.D. Fidelio, and L.A. Bagatolli. (2005). Direct visualization of membrane leakage induced by the antibiotic peptides: maculatin, citropin, and aurein. Biophys J. 89: 1874-1881.
Fernandez DI., Gehman JD. and Separovic F. (2009). Membrane interactions of antimicrobial peptides from Australian frogs. Biochim Biophys Acta. 1788(8):1630-8.
Hu, X., C. Zhou, L. Wang, Q. Liu, Y. Ma, Y. Tang, X. Wang, K. Chen, X. Wang, and Y. Liu. (2023). Procedurally Targeted Delivery of Antitumor Drugs Using FAPα-Responsive TPGS Dimer-Based Flower-like Polymeric Micelles. ACS Appl Bio Mater. [Epub: Ahead of Print]
Mechler, A., S. Praporski, K. Atmuri, M. Boland, F. Separovic, and L.L. Martin. (2007). Specific and selective peptide-membrane interactions revealed using quartz crystal microbalance. Biophys. J. 93: 3907-3916.
Nielsen, J.E., V.A. Bjørnestad, V. Pipich, H. Jenssen, and R. Lund. (2020). Beyond structural models for the mode of action: How natural antimicrobial peptides affect lipid transport. J Colloid Interface Sci 582: 793-802. [Epub: Ahead of Print]
Rozek, T., K.L. Wegener, J.H. Bowie, I.N. Olver, J.A. Carver, J.C. Wallace, and M.J. Tyler. (2000). The antibiotic and anticancer active aurein peptides from the Australian Bell Frogs Litoria aurea and Litoria raniformis the solution structure of aurein 1.2. Eur J Biochem 267: 5330-5341.
Sani, M.A., A.P. Le Brun, and F. Separovic. (2020). The antimicrobial peptide maculatin self assembles in parallel to form a pore in phospholipid bilayers. Biochim. Biophys. Acta. Biomembr 1862: 183204. [Epub: Ahead of Print]
Wang, G., Y. Li, and X. Li. (2005). Correlation of three-dimensional structures with the antibacterial activity of a group of peptides designed based on a nontoxic bacterial membrane anchor. J. Biol. Chem. 280: 5803-5811.
Wang, Y., C.H. Chen, D. Hu, M.B. Ulmschneider, and J.P. Ulmschneider. (2016). Spontaneous formation of structurally diverse membrane channel architectures from a single antimicrobial peptide. Nat Commun 7: 13535.